Kinetic measurements of one enzymatic reaction
Paracoccus denitrificans: methylamine dehydrogenase (amicyanin) (EC 1.4.9.1), mauA (P22619), mauB (P29894), mauA (P22619). Source: Steady-state kinetic analysis of the quinoprotein methylamine dehydrogenase from Paracoccus denitrificans (PMID 2775197).
  - forward direction
  values for wildtype, pH 7.5, 30.0 °C: Km(Ethanolamine) 0.00063 M
Paracoccus denitrificans: methylamine dehydrogenase (amicyanin) (EC 1.4.9.1), mauA (P22619), mauB (P29894), mauB (P29894). Source: Steady-state kinetic analysis of the quinoprotein methylamine dehydrogenase from Paracoccus denitrificans (PMID 2775197).
  - forward direction; rate law Ping Pong; pH 7.5, 30 °C; concentration(Acceptor) 0.005 M, Vmax/Km(Ethanolamine) 0.2833 l g^-1 s^-1, Km(Ethanolamine) 0.00063 M, concentration(unknown compound) 1.6e-08 M

Reaction: H2O + Ethanolamine + Acceptor <-> NH3 + Glycolaldehyde + Reduced acceptor (SABIO-RK)